MNXR151697: glycylpeptide N-tetradecanoyltransferase

Reaction: tetradecanoyl-CoA (MNXM1104283) + Glycylpeptide (MNXM729763) = CoA (MNXM727276) + N-Tetradecanoylglycylpeptide (MNXM739030)
Not balanced or not checked.
Compounds:
- tetradecanoyl-CoA (MNXM1104283; chebi:57385), C35H58N7O17P3S, charge -4, SMILES CCCCCCCCCCCCCC(=O)SCCNC(=O)CCNC(=O)[C@H](O)C(C)(C)COP(=O)([O-])OP(=O)([O-])OC[C@H]1O[C@@H](N2C=NC3=C2N=CN=C3N)[C@H](O)[C@@H]1OP(=O)([O-])[O-]
- Glycylpeptide (MNXM729763; seedM:cpd12002), C4H7N2O3*, charge 0, SMILES [*]C(NC(=O)C[NH3+])C(=O)[O-]
- CoA (MNXM727276; chebi:57287), C21H32N7O16P3S, charge -4, SMILES CC(C)(COP(=O)([O-])OP(=O)([O-])OC[C@H]1O[C@@H](N2C=NC3=C2N=CN=C3N)[C@H](O)[C@@H]1OP(=O)([O-])[O-])[C@@H](O)C(=O)NCCC(=O)NCCS
- N-Tetradecanoylglycylpeptide (MNXM739030; sabiorkM:6919), C18H33N2O4*, charge 0, SMILES [*]C(NC(=O)CNC(=O)CCCCCCCCCCCCC)C(=O)O
EC numbers: 2.3.1.97 (glycylpeptide N-tetradecanoyltransferase)

The same reaction in each source database:
- SABIO-RK 3727: Myristoyl-CoA + Glycylpeptide = Coenzyme A + N-Tetradecanoylglycylpeptide
